Ortholog: dinoflagellate luciferase
KEGG ortholog K22500
EC: 1.13.12.18

## Functional classification
KEGG Orthology (KO) > Not Included in Pathway or Brite > Unclassified: metabolism > Enzymes with EC numbers
Enzymes > 1. Oxidoreductases > 1.13  Acting on single donors with incorporation of molecular oxygen (oxygenases) > 1.13.12  With incorporation of one atom of oxygen (internal monooxygenases or internal mixed-function oxidases) > 1.13.12.18  dinoflagellate luciferase

## References
Bae YM and Hastings JW. Cloning, sequencing and expression of dinoflagellate luciferase DNA from a marine alga, Gonyaulax polyedra. Biochim Biophys Acta 1219:449-56 (1994) PMID:7918642
